Reaction: GTP (MNXM1103553) + tRNA (MNXM91319) = Guanylated tRNA (U8) (MNXM1137339) + diphosphate (MNXM11)
Not balanced or not checked.
Compounds:
- GTP (MNXM1103553; chebi:37565), C10H12N5O14P3, charge -4, SMILES NC1=NC2=C(N=CN2[C@@H]2O[C@H](COP(=O)([O-])OP(=O)([O-])OP(=O)([O-])[O-])[C@@H](O)[C@H]2O)C(=O)N1
- tRNA (MNXM91319; keggC:C00066), C15H25O16P2*3, charge 0, SMILES [*][C@@H]1O[C@H](COP(=O)(O)O[C@H]2[C@@H](O)[C@H]([*])O[C@@H]2COP(=O)(O)O[C@H]2[C@@H](O)[C@H]([*])O[C@@H]2CO)[C@@H](O)[C@H]1O
- Guanylated tRNA (U8) (MNXM1137339; sabiorkM:31721)
- diphosphate (MNXM11; chebi:33019), HO7P2, charge -3, SMILES [H]OP(=O)([O-])OP(=O)([O-])[O-]

The same reaction in each source database:
- SABIO-RK: GTP + tRNA = Diphosphate + Guanylated tRNA (U8)

Names: tRNA uracil 4-sulfurtransferase
EC numbers: 2.8.1.4 (tRNA uracil 4-sulfurtransferase)
Source identifiers: SABIO-RK 15591
MetaNetX MNXR195012
